MNXR200700: ADP:NAD exchange

Reaction: ADP (MNXM40333) [side 1] + NAD(+) (MNXM8) [side 2] + phosphate (MNXM9) [side 1] = ADP (MNXM40333) [side 2] + NAD(+) (MNXM8) [side 1] + phosphate (MNXM9) [side 2]
Mass and charge balanced. Transport between compartments.

The same reaction in each source database:
- MetaCyc TRANS-RXN-471 (ADP:NAD exchange): NAD+ [outside] + ADP [inside] + phosphate [inside] <=> NAD+ [inside] + ADP [outside] + phosphate [outside]
